Phentolamine
organism not stated, Comparative Toxicogenomics Database, MeSH D010646

Interactions in context:
- Phentolamine binds to and results in decreased activity of ADRA1A protein (PMID 16822496)

Effects on cell and tissue processes:
- Phentolamine inhibits the reaction [Norepinephrine results in increased vasoconstriction] (PMID 2987744)
- Phentolamine results in increased vasodilation, in Arteries (PMID 7058000)
